trans-4-Hydroxy-L-proline (cpd00851) in ModelSEED biochemistry

formula C5H9NO3, charge 0, mass 130.0; SMILES O=C([O-])[C@@H]1C[C@@H](O)C[NH2+]1; InChIKey PMMYEEVYMWASQN-DMTCNVIQSA-N

Synonyms: (2S,4R)-4-hydroxyproline; (2S,4R)-4-hydroxypyrrolidinium-2-carboxylate; trans-4-hydroxyproline; trans-L-4-hydroxy-proline; trans-L-4-hydroxyproline; trans-hydroxy-L-proline; trans-oxyproline; Hydroxyproline

KEGG C01157; MetaCyc 4-HYDROXY-L-PROLINE; ChEBI 58375; BiGG 4hpro_LT

Formed in:
- O2 + 2-Oxoglutarate + L-Proline => CO2 + Succinate + trans-4-Hydroxy-L-proline (rxn00932, EC 1.14.11.2, 1.14.11.57)
- NADH + 2 H+ + 3-Hydroxy-L-1-pyrroline-5-carboxylate => NAD + trans-4-Hydroxy-L-proline (rxn02356, EC 1.5.1.2)
- NADPH + 2 H+ + 3-Hydroxy-L-1-pyrroline-5-carboxylate => NADP + trans-4-Hydroxy-L-proline (rxn02358, EC 1.5.1.2)
- H+ + FADH2 + 3-Hydroxy-L-1-pyrroline-5-carboxylate => FAD + trans-4-Hydroxy-L-proline (rxn02359, EC 1.5.-.-)
- trans-4-Hydroxy-L-proline [inside] <=> trans-4-Hydroxy-L-proline [outside] (rxn09791)
- H+ [outside] + trans-4-Hydroxy-L-proline [outside] <=> H+ [inside] + trans-4-Hydroxy-L-proline [inside] (rxn12590)
- 2 O2 + 2-Oxoglutarate + L-Proline => CO2 + Succinate + trans-4-Hydroxy-L-proline (rxn31415)
- 3 H+ + 3-Hydroxy-L-1-pyrroline-5-carboxylate + 2 e- <=> trans-4-Hydroxy-L-proline (rxn45989)
- 3 H+ [inside] + 3-Hydroxy-L-1-pyrroline-5-carboxylate [inside] + 2 e- [outside] <=> trans-4-Hydroxy-L-proline [inside] (rxn59168)
Consumed in:
- NAD + trans-4-Hydroxy-L-proline <=> NADH + 2 H+ + 4-Oxoproline (rxn02355, EC 1.1.1.104)
- NADP + trans-4-Hydroxy-L-proline <=> NADPH + 2 H+ + 4-Oxoproline (rxn02357, EC 1.1.1.104)
- trans-4-Hydroxy-L-proline <=> cis-4-Hydroxy-D-proline (rxn02360, EC 5.1.1.8)
- trans-4-Hydroxy-L-proline + A <=> 3-Hydroxy-L-1-pyrroline-5-carboxylate + AH2 (rxn06358, EC 1.5.99.8)
- O2 + 2 trans-4-Hydroxy-L-proline => 2 H2O + 2 H+ + 2 3-Hydroxy-L-1-pyrroline-5-carboxylate (rxn19918, EC 1.5.99.-)
- UDP-galactose + trans-4-Hydroxy-L-proline <=> UDP + Hyp(4-a1)Gal (rxn35333)
- UDP-L-arabinose + trans-4-Hydroxy-L-proline <=> UDP + Hyp(4-b1)Ara (rxn35339)
- trans-4-Hydroxy-L-proline <=> H2O + H+ + 1-Pyrroline-5-carboxylate (rxn42623, EC 4.2.1.172)
- ATP + trans-4-Hydroxy-L-proline + CPD-17741 <=> ADP + Phosphate + H+ + CPD-17743 (rxn43015)
- trans-4-Hydroxy-L-proline + NAD-P-OR-NOP <=> 2 H+ + 3-Hydroxy-L-1-pyrroline-5-carboxylate + NADH-P-OR-NOP (rxn45561)
- trans-4-Hydroxy-L-proline + ETR-Quinones <=> H+ + 3-Hydroxy-L-1-pyrroline-5-carboxylate + ETR-Quinols (rxn46807, EC 1.5.5.3)
- trans-4-Hydroxy-L-proline + a_quinone <=> H+ + 3-Hydroxy-L-1-pyrroline-5-carboxylate + a quinol (rxn53325)
- trans-4-Hydroxy-L-proline + Ubidecarenone => H+ + 3-Hydroxy-L-1-pyrroline-5-carboxylate + ubiquinol(10) (rxn53326)
- trans-4-Hydroxy-L-proline [inside] + ETR-Quinones [outside] <=> H+ [inside] + 3-Hydroxy-L-1-pyrroline-5-carboxylate [inside] + ETR-Quinols [outside] (rxn58741)